MIR3188 (Homo sapiens): relations recorded in Comparative Toxicogenomics Database

MIR3188 is affected by dieldrin [PMID 31068361]; sodium arsenite [PMID 25879800, 34032870].